# Galactose
KEGG compound C01582

[Properties]
* Formula: C6H12O6
* Exact mass: 180.0634
* Mol weight: 180.16

[Reactions]
* 3-beta-D-Galactosyl-sn-glycerol + H2O <=> Galactose + Glycerol (R03616, EC 3.2.1.-)

[Comment]
* D-Galactose
* L-Galactose

[Cross-references]
* CAS: 26566-61-0
* PubChem: 4738
* KNApSAcK: C00019681
* NIKKAJI: J4.597G
